# Module M102: sporulation

Organism: Bacillus subtilis subsp. subtilis str. 168
Source: Abasy Atlas
Method: natural decomposition of the regulatory network into locally independent modules

Genes:
- adeR
- ald: alanine dehydrogenase

Enriched processes: sporulation (GO:0043934, q = 2.1e-02)
